gyrB
Escherichia coli K-12 MG1655, RegulonDB 14.5

Location: 3877705-3880119, reverse strand
Promoter sequences: the transcription start is the capital letter

Genes in order:
1. gyrB (b3699): DNA gyrase subunit B

Transcription units:
- gyrB, from promoter gyrBp (sigma70), start -31 from gyrB, sequence atagacatgtcggacgaaaattcgaagatgtttaccgtggaaaagggtaaaataacggatTaacccaagtataaatgagcg; repressed by Fis; ends at a mapped terminator. Weak evidence, PMID 6089112, 31964733.
- gyrB, from promoter gyrBp2 (sigma38), start -31 from gyrB, sequence atagacatgtcggacgaaaattcgaagatgtttaccgtggaaaagggtaaaataacggatTaacccaagtataaatgagcg; repressed by Fis; ends at a mapped terminator. Weak evidence, PMID 6089112, 31964733.
